Pathway: 4-amino-4-deoxy-beta-L-arabinose-lipid A biosynthesis
Organism: Yersinia enterocolitica serotype O:8 / biotype 1B (strain NCTC 13174 / 8081)

Class: Lipopolysaccharide metabolism

Member: Undecaprenyl phosphate-alpha-4-amino-4-deoxy-L-arabinose arabinosyl transferase, gene arnT (YE2188), UniProt A1JPM4, EC 2.4.2.43
  4-amino-4-deoxy-alpha-L-arabinopyranosyl di-trans,octa-cis-undecaprenyl phosphate + lipid IVA = lipid IIA + di-trans,octa-cis-undecaprenyl phosphate.
  Location: Cell inner membrane; Multi-pass membrane protein
  Evidence for the pathway: by sequence model
